Text mining of the figure suggests these Homo sapiens genes: TRAF2, EIF2A, CXCL3
Text mining of the figure suggests these Mus musculus genes: Traf2, Eif2a, Cxcl3

Caption: Activation of the NF-κB signaling pathway by farnesol is related to ER stress. Upon activation of the UPR, activated IRE1α binds TRAF2 and recruits IKK, which subsequently phosphorylates IκB thereby promoting its degradation, while activation of the PERK-eIF2α pathway leads to attenuation of the rate of mRNA translation, including a reduction in IκBα synthesis. These events act synergistally to reduce IκBα and lead to the exposure of the nuclear localization signal of NF-κB, its translocation to the nucleus, and activation of NF-κB target genes. Activation of the MEK1/2-ERK1/2-MSK1 pathway by farnesol promotes the phosphorylation of p65/relA (Ser276) thereby enhancing NF-κB transcriptional activity.
Paper: Molecular Mechanisms involved in Farnesol-Induced Apoptosis. Joung Hyuck Joo, et al. Cancer Lett. ;287(2):123. PMC2815016, F4
Pathway figure: Activation of the NFKB signaling pathway by farnesol is related to ER stress
